Pathway: L-histidine biosynthesis
Organism: Heliobacterium modesticaldum (strain ATCC 51547 / Ice1)

Class: Amino-acid biosynthesis

Sub-pathway: L-histidine from 5-phospho-alpha-D-ribose 1-diphosphate
Step 4 of 9: 1-(5-phosphoribosyl)-5-[(5-phosphoribosylamino)methylideneamino] imidazole-4-carboxamide isomerase, gene hisA (Helmi_29280), UniProt B0TDM8, EC 5.3.1.16
  1-(5-phospho-beta-D-ribosyl)-5-[(5-phospho-beta-D-ribosylamino)methylideneamino]imidazole-4-carboxamide = 5-[(5-phospho-1-deoxy-D-ribulos-1-ylimino)methylamino]-1-(5-phospho-beta-D-ribosyl)imidazole-4-carboxamide [RHEA:15469]
  Location: Cytoplasm
  Evidence for the pathway: by sequence model
Step 5 of 9: Imidazole glycerol phosphate synthase subunit HisF, gene hisF (Helmi_29270), UniProt B0TDM7, EC 4.3.2.10
  5-[(5-phospho-1-deoxy-D-ribulos-1-ylimino)methylamino]-1-(5-phospho-beta-D-ribosyl)imidazole-4-carboxamide + L-glutamine = D-erythro-1-(imidazol-4-yl)glycerol 3-phosphate + 5-amino-1-(5-phospho-beta-D-ribosyl)imidazole-4-carboxamide + L-glutamate + H(+) [RHEA:24793]
  Location: Cytoplasm
  Function: IGPS catalyzes the conversion of PRFAR and glutamine to IGP, AICAR and glutamate. The HisF subunit catalyzes the cyclization activity that produces IGP and AICAR from PRFAR using the ammonia provided by the HisH subunit.
  Evidence for the pathway: by sequence model
Step 6 of 9: Imidazoleglycerol-phosphate dehydratase, gene hisB (Helmi_29300), UniProt B0TDN0, EC 4.2.1.19
  D-erythro-1-(imidazol-4-yl)glycerol 3-phosphate = 3-(imidazol-4-yl)-2-oxopropyl phosphate + H2O [RHEA:11040]
  Location: Cytoplasm
  Evidence for the pathway: by sequence model
